Organism: Homo sapiens

Regulation collected from pathway and interaction resources:
CSNK2A1 (Casein kinase II subunit alpha) acts on [this gene product] [HPRD, PhosphoSite, SIGNOR, iPTMnet; PMID 12361709]
TNNI3K (Serine/threonine-protein kinase TNNI3K) acts on [this gene product] [HPRD, PhosphoPoint, SPIKE; PMID 12721663]
Phosphorylation at Ser43 by CSNK2A1 [HPRD, KEA, PhosphoSite, SIGNOR; PMID 12361709]
Binding partners, no direction known: ARNT [HINT, HPRD; PMID 11259606, 9111057]; HSP90AB1 [DIP, HINT, IntAct, SPIKE; PMID 21170051, 19375531, 28634279, 36385050, 38135181]; PDE2A [IntAct, Lit-BM-17; PMID 17329248]; PTGES3 [HINT, HPRD; PMID 11013261, 33961781, 11259606]; TOMM20 [HINT, HPRD; PMID 14557246, 23300914]

Intercellular roles and location: intracellular

Target: AIP
Identifier: O00170
Protein name: AH receptor-interacting protein